A human signalling or metabolic network element (an asterisk marks a variant)

## Definition
(NOD1,NOD2) -> RIPK2 -> IKK -> NFKBIA -> NFKB

## Steps
(1) (NOD1,NOD2) activates RIPK2.
(2) RIPK2 activates IKK (CHUK+IKBKB+IKBKG).
(3) IKK acts upstream of NFKBIA.
(4) NFKBIA acts upstream of NFKB (NFKB1+RELA).

## Genes
NOD1; nucleotide binding oligomerization domain containing 1 (GeneID 10392)
NOD2; nucleotide binding oligomerization domain containing 2 (GeneID 64127)
RIPK2; receptor interacting serine/threonine kinase 2 (GeneID 8767)
CHUK; component of inhibitor of nuclear factor kappa B kinase complex (GeneID 1147)
IKBKB; inhibitor of nuclear factor kappa B kinase subunit beta (GeneID 3551)
IKBKG; inhibitor of nuclear factor kappa B kinase regulatory subunit gamma (GeneID 8517)
NFKBIA; NFKB inhibitor alpha (GeneID 4792)
NFKB1; nuclear factor kappa B subunit 1 (GeneID 4790)
RELA; RELA proto-oncogene, NF-kB subunit (GeneID 5970)

The network described above: NOD-NFKB signaling pathway
KEGG network element N00940, Homo sapiens
Type: Reference

## Network maps
NLR signaling (nt06521)
Salmonella (nt06181)
Shigella (nt06182)

## Pathways
NOD-like receptor signaling pathway (hsa04621)

## References
Moreira LO and Zamboni DS. NOD1 and NOD2 Signaling in Infection and Inflammation. Front Immunol 3:328 (2012) doi:10.3389/fimmu.2012.00328
Negroni A et al. NOD2 and inflammation: current insights. J Inflamm Res 11:49-60 (2018) doi:10.2147/JIR.S137606
